Reaction: N-Acylsphingosine (MNXM1105908) + 2 Ferrocytochrome b5 (MNXM726616) + O2 (MNXM735438) = a (4E,8E)-4-sphinga-4,8-dienine ceramide (MNXM146246) + 2 Ferricytochrome b5 (MNXM726598) + 2 H2O (WATER)
Not balanced or not checked.
Compounds:
- N-Acylsphingosine (MNXM1105908; keggC:C00195), C19H36NO3*, charge 0, SMILES [*]C(=O)N[C@@H](CO)[C@H](O)/C=C/CCCCCCCCCCCCC
- Ferrocytochrome b5 (MNXM726616; keggC:C00999)
- O2 (MNXM735438; chebi:15379), O2, charge 0, SMILES O=O
- a (4E,8E)-4-sphinga-4,8-dienine ceramide (MNXM146246; chebi:85953), C19H34NO3*, charge 0, SMILES [*]C(=O)N[C@@H](CO)[C@H](O)/C=C/CC/C=C/CCCCCCCCC
- Ferricytochrome b5 (MNXM726598; keggC:C00996)
- H2O (WATER; mnx:WATER), H2O, charge 0, SMILES [H]O[H]

The same reaction in each source database:
- KEGG: N-Acylsphingosine + 2 Ferrocytochrome b5 + Oxygen + 2 H+ <=> (4E,8E)-Sphinga-4,8-dienine ceramide + 2 Ferricytochrome b5 + 2 H2O

Names: (4E)-sphing-4-enine ceramide,ferrocytochrome b5:oxygen oxidoreductase (8,9-trans dehydrogenating); sphingolipid 8-(E)-desaturase
EC numbers: 1.14.19.18 (sphingolipid 8-(E)-desaturase)
Source identifiers: KEGG R11005
MetaNetX MNXR114309
